# ZNF70 (zinc finger protein 70)

Organism: Homo sapiens
Source: CollecTRI2
Regulator class: DNA-binding transcription factor
Content: signed links from curated resources and from text mining of abstracts (ExTRI2); counts in brackets are statements of an increase or a decrease

Activated targets (2):
- IL1B (interleukin 1 beta): ExTRI2 (2 up, 0 down); PMID 38000525
- STAT3 (signal transducer and activator of transcription 3): ExTRI2; PMID 38000525

Repressed targets (1):
- HES1 (hes family bHLH transcription factor 1): ExTRI2 (1 up, 1 down); PMID 27353377
